Subunit: TTN
Organism: Homo sapiens

Complexes listed under this subunit:
OBSCN x18, TTN x18 [PDB; PDB:4uow, PDB:4c4k]
OBSL1 x2, TTN x2 [PDB; PDB:2wp3, PDB:2wwk, PDB:2wwm, PDB:3knb]
TTN x2 [PDB; PDB:3lpw, PDB:5jdj, PDB:6sdb, PDB:1waa, PDB:6ygn, PDB:3lcy, PDB:8bnq, PDB:8p35]
TTN-TCAP complex: TCAP, TTN x2 [CORUM, ComplexPortal, PDB; PMID 14755292, 19622741, 16407954, 16713295; PDB:2f8v, PDB:1ya5]